MNXR171286: reaction in the MetaNetX namespace

Reaction: D-galactose + N-octadecanoylsphing-4-enine = beta-D-galactosyl-(1<->1')-N-octadecanoylsphing-4-enine + H2O
Mass and charge balanced.
Compounds:
- D-galactose (MNXM1108176; chebi:4139), C6H12O6, charge 0, SMILES OC[C@H]1OC(O)[C@H](O)[C@@H](O)[C@H]1O
- N-octadecanoylsphing-4-enine (MNXM1369605; chebi:72961), C36H71NO3, charge 0, SMILES CCCCCCCCCCCCC/C=C/[C@@H](O)[C@H](CO)NC(=O)CCCCCCCCCCCCCCCCC
- beta-D-galactosyl-(1<->1')-N-octadecanoylsphing-4-enine (MNXM521784; chebi:84720), C42H81NO8, charge 0, SMILES CCCCCCCCCCCCC/C=C/[C@@H](O)[C@H](CO[C@@H]1O[C@H](CO)[C@H](O)[C@H](O)[C@H]1O)NC(=O)CCCCCCCCCCCCCCCCC
- H2O (WATER; mnx:WATER), H2O, charge 0, SMILES [H]O[H]

The same reaction in each source database:
- Rhea 59292: beta-D-galactosyl-(1<->1')-N-octadecanoylsphing-4-enine + H2O = N-octadecanoylsphing-4-enine + D-galactose
